Illustration representing the sites of action of different polyphenols in asthma pathway
Polyphenols as Therapeutics in Respiratory Diseases: Moving from Preclinical Evidence to Potential Clinical Applications. Talha Bin Emran, et al. Int J Biol Sci. 2024;20(8). PMC11186353, F3

Illustration representing the sites of action of different polyphenols in asthma pathway. Hormonal fluctuations and airway epithelium damage trigger the secretion of IL-33, IL-25, and TSLP, which, in collaboration with dendritic cells, activate CD4+ T cells. This sequence leads to B cell stimulation of IgE production, activating mast cells and causing eosinophil expansion, resulting in asthma. The involvement of the NF-κB complex activates immune response genes, stimulating IgE and histamine release from mast cells. Histamine induces bronchoconstriction, contributing to asthma-related respiratory distress. The figure was designed by Biorender.com program (https://biorender.com/, accessed on 20 March 2024)

Candidate Homo sapiens genes, from OCR of the figure and alias matching: IL33, IL25, TSLP, CD4
